Inositol Phosphate Metabolism in Homo sapiens
Subsystem of Bordbar2011_HumanErythrocyte_MetabolicNetwork (BioModels MODEL1106080000), a genome-scale metabolic model of Homo sapiens. It holds 40 reactions and 9 genes.

reaction | equation | compartment | EC | gene rule | PMID
MI1PS: myo-Inositol-1-phosphate synthase | D-Glucose 6-phosphate -> 1D-myo-Inositol 1-phosphate | cytoplasm | 5.5.1.4 | Isyna1.1 | -
MI1PP: myo-inositol 1-phosphatase | H2O + 1D-myo-Inositol 1-phosphate -> myo-Inositol + Phosphate | cytoplasm | 3.1.3.25 | Impa1.1 | -
PI45P5P_16_0_16_0: phosphatidylinositol-4,5-bisphosphate 5-phosphatase (C16:0, C16:0) | H2O + phosphatidylinositol 4,5-bisphosphate (homo sapiens, C16:0, C16:0) -> 1-Phosphatidyl-1D-myo-inositol 4-phosphate (homo sapiens, C16:0, C16:0) + Phosphate | cytoplasm | - | Synj1.2 or Synj1.1 | -
PI4PLC_16_0_16_0: phosphatidylinositol 4-phosphate phospholipase C (C16:0,C16:0) | H2O + 1-Phosphatidyl-1D-myo-inositol 4-phosphate (homo sapiens, C16:0, C16:0) -> diacylglycerol (homo sapiens, C16:0, C16:0) + H+ + 1D-myo-Inositol 1,4-bisphosphate | cytoplasm | - | Plcb3.1 | -
PI4PP_16_0_16_0: phosphatidylinositol-4-phosphate 4-phosphatase (C16:0,C16:0) | H2O + 1-Phosphatidyl-1D-myo-inositol 4-phosphate (homo sapiens, C16:0, C16:0) -> phosphatidylinositol (homo sapiens, C16:0, C16:0) + Phosphate | cytoplasm | - | - | -
PIPLC_16_0_16_0: phosphatidylinositol phospholipase C (C16:0,C16:0) | H2O + phosphatidylinositol (homo sapiens, C16:0, C16:0) -> diacylglycerol (homo sapiens, C16:0, C16:0) + H+ + 1D-myo-Inositol 1-phosphate | cytoplasm | - | Plcb3.1 | -
PI45P5P_16_0_18_1: phosphatidylinositol-4,5-bisphosphate 5-phosphatase (C16:0, C18:1) | H2O + phosphatidylinositol 4,5-bisphosphate (homo sapiens, C16:0, C18:1) -> 1-Phosphatidyl-1D-myo-inositol 4-phosphate (homo sapiens, C16:0, C18:1) + Phosphate | cytoplasm | - | Synj1.2 or Synj1.1 | -
PI4PLC_16_0_18_1: phosphatidylinositol 4-phosphate phospholipase C (C16:0,C18:1) | H2O + 1-Phosphatidyl-1D-myo-inositol 4-phosphate (homo sapiens, C16:0, C18:1) -> diacylglycerol (homo sapiens, C16:0, C18:1) + H+ + 1D-myo-Inositol 1,4-bisphosphate | cytoplasm | - | Plcb3.1 | -
PI4PP_16_0_18_1: phosphatidylinositol-4-phosphate 4-phosphatase (C16:0,C18:1) | H2O + 1-Phosphatidyl-1D-myo-inositol 4-phosphate (homo sapiens, C16:0, C18:1) -> phosphatidylinositol (homo sapiens, C16:0, C18:1) + Phosphate | cytoplasm | - | - | -
PIPLC_16_0_18_1: phosphatidylinositol phospholipase C (C16:0,C18:1) | H2O + phosphatidylinositol (homo sapiens, C16:0, C18:1) -> diacylglycerol (homo sapiens, C16:0, C18:1) + H+ + 1D-myo-Inositol 1-phosphate | cytoplasm | - | Plcb3.1 | -
PI45P5P_16_0_18_2: phosphatidylinositol-4,5-bisphosphate 5-phosphatase (C16:0, C18:2) | H2O + phosphatidylinositol 4,5-bisphosphate (homo sapiens, C16:0, C18:2) -> 1-Phosphatidyl-1D-myo-inositol 4-phosphate (homo sapiens, C16:0, C18:2) + Phosphate | cytoplasm | - | Synj1.2 or Synj1.1 | -
PI4PLC_16_0_18_2: phosphatidylinositol 4-phosphate phospholipase C (C16:0,C18:2) | H2O + 1-Phosphatidyl-1D-myo-inositol 4-phosphate (homo sapiens, C16:0, C18:2) -> diacylglycerol (homo sapiens, C16:0, C18:2) + H+ + 1D-myo-Inositol 1,4-bisphosphate | cytoplasm | - | Plcb3.1 | -
PI4PP_16_0_18_2: phosphatidylinositol-4-phosphate 4-phosphatase (C16:0,C18:2) | H2O + 1-Phosphatidyl-1D-myo-inositol 4-phosphate (homo sapiens, C16:0, C18:2) -> phosphatidylinositol (homo sapiens, C16:0, C18:2) + Phosphate | cytoplasm | - | - | -
PIPLC_16_0_18_2: phosphatidylinositol phospholipase C (C16:0,C18:2) | H2O + phosphatidylinositol (homo sapiens, C16:0, C18:2) -> diacylglycerol (homo sapiens, C16:0, C18:2) + H+ + 1D-myo-Inositol 1-phosphate | cytoplasm | - | Plcb3.1 | -
PI45P5P_18_1_18_1: phosphatidylinositol-4,5-bisphosphate 5-phosphatase (C18:1, C18:1) | H2O + phosphatidylinositol 4,5-bisphosphate (homo sapiens, C18:1, C18:1) -> 1-Phosphatidyl-1D-myo-inositol 4-phosphate (homo sapiens, C18:1, C18:1) + Phosphate | cytoplasm | - | Synj1.2 or Synj1.1 | -
PI4PLC_18_1_18_1: phosphatidylinositol 4-phosphate phospholipase C (C18:1,C18:1) | H2O + 1-Phosphatidyl-1D-myo-inositol 4-phosphate (homo sapiens, C18:1, C18:1) -> diacylglycerol (homo sapiens, C18:1, C18:1) + H+ + 1D-myo-Inositol 1,4-bisphosphate | cytoplasm | - | Plcb3.1 | -
PI4PP_18_1_18_1: phosphatidylinositol-4-phosphate 4-phosphatase (C18:1,C18:1) | H2O + 1-Phosphatidyl-1D-myo-inositol 4-phosphate (homo sapiens, C18:1, C18:1) -> phosphatidylinositol (homo sapiens, C18:1, C18:1) + Phosphate | cytoplasm | - | - | -
PIPLC_18_1_18_1: phosphatidylinositol phospholipase C (C18:1,C18:1) | H2O + phosphatidylinositol (homo sapiens, C18:1, C18:1) -> diacylglycerol (homo sapiens, C18:1, C18:1) + H+ + 1D-myo-Inositol 1-phosphate | cytoplasm | - | Plcb3.1 | -
PI45P5P_18_1_18_2: phosphatidylinositol-4,5-bisphosphate 5-phosphatase (C18:1, C18:2) | H2O + phosphatidylinositol 4,5-bisphosphate (homo sapiens, C18:1, C18:2) -> 1-Phosphatidyl-1D-myo-inositol 4-phosphate (homo sapiens, C18:1, C18:2) + Phosphate | cytoplasm | - | Synj1.2 or Synj1.1 | -
PI4PLC_18_1_18_2: phosphatidylinositol 4-phosphate phospholipase C (C18:1,C18:2) | H2O + 1-Phosphatidyl-1D-myo-inositol 4-phosphate (homo sapiens, C18:1, C18:2) -> diacylglycerol (homo sapiens, C18:1, C18:2) + H+ + 1D-myo-Inositol 1,4-bisphosphate | cytoplasm | - | Plcb3.1 | -
PI4PP_18_1_18_2: phosphatidylinositol-4-phosphate 4-phosphatase (C18:1,C18:2) | H2O + 1-Phosphatidyl-1D-myo-inositol 4-phosphate (homo sapiens, C18:1, C18:2) -> phosphatidylinositol (homo sapiens, C18:1, C18:2) + Phosphate | cytoplasm | - | - | -
PIPLC_18_1_18_2: phosphatidylinositol phospholipase C (C18:1,C18:2) | H2O + phosphatidylinositol (homo sapiens, C18:1, C18:2) -> diacylglycerol (homo sapiens, C18:1, C18:2) + H+ + 1D-myo-Inositol 1-phosphate | cytoplasm | - | Plcb3.1 | -
PI45P5P_18_2_16_0: phosphatidylinositol-4,5-bisphosphate 5-phosphatase (C18:2, C16:0) | H2O + phosphatidylinositol 4,5-bisphosphate (homo sapiens, C18:2, C16:0) -> 1-Phosphatidyl-1D-myo-inositol 4-phosphate (homo sapiens, C18:2, C16:0) + Phosphate | cytoplasm | - | Synj1.2 or Synj1.1 | -
PI4PLC_18_2_16_0: phosphatidylinositol 4-phosphate phospholipase C (C18:2,C16:0) | H2O + 1-Phosphatidyl-1D-myo-inositol 4-phosphate (homo sapiens, C18:2, C16:0) -> diacylglycerol (homo sapiens, C18:2, C16:0) + H+ + 1D-myo-Inositol 1,4-bisphosphate | cytoplasm | - | Plcb3.1 | -
PI4PP_18_2_16_0: phosphatidylinositol-4-phosphate 4-phosphatase (C18:2,C16:0) | H2O + 1-Phosphatidyl-1D-myo-inositol 4-phosphate (homo sapiens, C18:2, C16:0) -> phosphatidylinositol (homo sapiens, C18:2, C16:0) + Phosphate | cytoplasm | - | - | -
PIPLC_18_2_16_0: phosphatidylinositol phospholipase C (C18:2,C16:0) | H2O + phosphatidylinositol (homo sapiens, C18:2, C16:0) -> diacylglycerol (homo sapiens, C18:2, C16:0) + H+ + 1D-myo-Inositol 1-phosphate | cytoplasm | - | Plcb3.1 | -
PI45P5P_18_2_18_1: phosphatidylinositol-4,5-bisphosphate 5-phosphatase (C18:2, C18:1) | H2O + phosphatidylinositol 4,5-bisphosphate (homo sapiens, C18:2, C18:1) -> 1-Phosphatidyl-1D-myo-inositol 4-phosphate (homo sapiens, C18:2, C18:1) + Phosphate | cytoplasm | - | Synj1.2 or Synj1.1 | -
PI4PLC_18_2_18_1: phosphatidylinositol 4-phosphate phospholipase C (C18:2,C18:1) | H2O + 1-Phosphatidyl-1D-myo-inositol 4-phosphate (homo sapiens, C18:2, C18:1) -> diacylglycerol (homo sapiens, C18:2, C18:1) + H+ + 1D-myo-Inositol 1,4-bisphosphate | cytoplasm | - | Plcb3.1 | -
PI4PP_18_2_18_1: phosphatidylinositol-4-phosphate 4-phosphatase (C18:2,C18:1) | H2O + 1-Phosphatidyl-1D-myo-inositol 4-phosphate (homo sapiens, C18:2, C18:1) -> phosphatidylinositol (homo sapiens, C18:2, C18:1) + Phosphate | cytoplasm | - | - | -
PIPLC_18_2_18_1: phosphatidylinositol phospholipase C (C18:2,C18:1) | H2O + phosphatidylinositol (homo sapiens, C18:2, C18:1) -> diacylglycerol (homo sapiens, C18:2, C18:1) + H+ + 1D-myo-Inositol 1-phosphate | cytoplasm | - | Plcb3.1 | -
PI45PLC_16_0_16_0: phosphatidylinositol 4,5-bisphosphate phospholipase C (C16:0, C16:0) | H2O + phosphatidylinositol 4,5-bisphosphate (homo sapiens, C16:0, C16:0) -> diacylglycerol (homo sapiens, C16:0, C16:0) + H+ + 1D-myo-Inositol 1,4,5-trisphosphate | cytoplasm | - | Plcb3.1 | -
MI145PK: inositol-1,4,5-trisphosphate 3-kinase | ATP + 1D-myo-Inositol 1,4,5-trisphosphate -> ADP + H+ + 1D-myo-Inositol 1,3,4,5-tetrakisphosphate | cytoplasm | - | Itpkb.1 or Itpka.1 or Itpkc.1 | -
MI1345PP: inositol-1,3,4,5-trisphosphate 5-phosphatase | H2O + 1D-myo-Inositol 1,3,4,5-tetrakisphosphate -> 1D-myo-Inositol 1,3,4-trisphosphate + Phosphate | cytoplasm | - | Inpp5d.1 or Synj1.1 or Synj1.2 | -
MI145PP: inositol-1,4,5-trisphosphate 5-phosphatase | H2O + 1D-myo-Inositol 1,4,5-trisphosphate -> 1D-myo-Inositol 1,4-bisphosphate + Phosphate | cytoplasm | - | Inpp5d.1 or Synj1.1 or Synj1.2 | -
PI45PLC_16_0_18_1: phosphatidylinositol 4,5-bisphosphate phospholipase C (C16:0, C18:1) | H2O + phosphatidylinositol 4,5-bisphosphate (homo sapiens, C16:0, C18:1) -> diacylglycerol (homo sapiens, C16:0, C18:1) + H+ + 1D-myo-Inositol 1,4,5-trisphosphate | cytoplasm | - | Plcb3.1 | -
PI45PLC_16_0_18_2: phosphatidylinositol 4,5-bisphosphate phospholipase C (C16:0, C18:2) | H2O + phosphatidylinositol 4,5-bisphosphate (homo sapiens, C16:0, C18:2) -> diacylglycerol (homo sapiens, C16:0, C18:2) + H+ + 1D-myo-Inositol 1,4,5-trisphosphate | cytoplasm | - | Plcb3.1 | -
PI45PLC_18_1_18_1: phosphatidylinositol 4,5-bisphosphate phospholipase C (C18:1, C18:1) | H2O + phosphatidylinositol 4,5-bisphosphate (homo sapiens, C18:1, C18:1) -> diacylglycerol (homo sapiens, C18:1, C18:1) + H+ + 1D-myo-Inositol 1,4,5-trisphosphate | cytoplasm | - | Plcb3.1 | -
PI45PLC_18_1_18_2: phosphatidylinositol 4,5-bisphosphate phospholipase C (C18:1, C18:2) | H2O + phosphatidylinositol 4,5-bisphosphate (homo sapiens, C18:1, C18:2) -> diacylglycerol (homo sapiens, C18:1, C18:2) + H+ + 1D-myo-Inositol 1,4,5-trisphosphate | cytoplasm | - | Plcb3.1 | -
PI45PLC_18_2_16_0: phosphatidylinositol 4,5-bisphosphate phospholipase C (C18:2, C16:0) | H2O + phosphatidylinositol 4,5-bisphosphate (homo sapiens, C18:2, C16:0) -> diacylglycerol (homo sapiens, C18:2, C16:0) + H+ + 1D-myo-Inositol 1,4,5-trisphosphate | cytoplasm | - | Plcb3.1 | -
PI45PLC_18_2_18_1: phosphatidylinositol 4,5-bisphosphate phospholipase C (C18:2, C18:1) | H2O + phosphatidylinositol 4,5-bisphosphate (homo sapiens, C18:2, C18:1) -> diacylglycerol (homo sapiens, C18:2, C18:1) + H+ + 1D-myo-Inositol 1,4,5-trisphosphate | cytoplasm | - | Plcb3.1 | -

Genes: Inpp5d.1, Synj1.1, Synj1.2, Itpkb.1, Itpka.1, Itpkc.1, Impa1.1, Isyna1.1, Plcb3.1